# SNCAIP
Type: protein
Organism: Homo sapiens
Identifier: Q9Y6H5
Protein name: Synphilin-1

Curated causal relations that act on it:
PRKN (E3 ubiquitin-protein ligase parkin) stabilizes SNCAIP by ubiquitination.
  Evidence (PMID 11590439; Homo sapiens, HEK-293 cell): Here we show that parkin interacts with and ubiquitinates the alpha-synuclein-interacting protein, synphilin-1. Co-expression of alpha-synuclein, synphilin-1 and parkin result in the formation of Lewy-body-like ubiquitin-positive cytosolic inclusions.

RNF19A (E3 ubiquitin-protein ligase RNF19A) up-regulates the quantity of SNCAIP by ubiquitination.
  Evidence (PMID 12750386; Homo sapiens, HEK-293 cell): Ubiquitylation of synphilin-1 by Dorfin. A, synphilin-1 is ubiquitylated in HEK293 cells. Several lines of evidence have suggested that derangements in the ubiquitin-proteasome protein degradation pathway may have a prominent role in the pathogenesis of PD (5). Our present study shows that Dorfin, an E3 ubiquityl ligase, is colocalized with ubiquitin in LBs of PD and physically binds to ubiquitylate synphilin-1, which is known to be a major component of LBs

GSK3B (Glycogen synthase kinase-3 beta) down-regulates SNCAIP by phosphorylation at Ser556 (AQKSEGKsLPSSPSS).
  Evidence (PMID 16174773; Homo sapiens): Synphilin-1 s556a mutant, which is less phosphorylated by gsk3beta, formed more inclusion bodies than wild type synphilin-1. Mutation analysis showed that ser556 is a major gsk3beta phosphorylation site in synphilin-1

PRKN (E3 ubiquitin-protein ligase parkin) destabilizes SNCAIP by ubiquitination.
  Evidence (PMID 11590439; Homo sapiens): Here we show that parkin interacts with and ubiquitinates the alpha-synuclein-interacting protein, synphilin-1.

SIAH1 (E3 ubiquitin-protein ligase SIAH1) down-regulates SNCAIP by ubiquitination.
  Evidence (PMID 16174773; Homo sapiens): Siah proteins ubiquitylate synphilin-1 and promote its degradation through the ubiquitin proteasome system

SIAH2 (E3 ubiquitin-protein ligase SIAH2) down-regulates SNCAIP by ubiquitination.
  Evidence (PMID 16174773; Homo sapiens): Siah proteins ubiquitylate synphilin-1 and promote its degradation through the ubiquitin proteasome system